A KEGG ortholog group

[Functional classification]
* KEGG Orthology (KO) > Brite Hierarchies > Protein families: genetic information processing > Ubiquitin system
* Enzymes > 2. Transferases > 2.3  Acyltransferases > 2.3.2  Aminoacyltransferases > 2.3.2.31  RBR-type E3 ubiquitin transferase
* Ubiquitin system > Ubiquitin ligases (E3) > Single Ring-finger type E3 > RBR proteins

The ortholog described above: E3 ubiquitin-protein ligase RNF34
KEGG ortholog K20804
Symbol: RNF34
EC: 2.3.2.31

[Genes in model organisms]
* Homo sapiens (human): RFFL, RNF34
* Mus musculus (house mouse): Rffl, Rnf34
* Drosophila melanogaster (fruit fly): CG17019
* Rattus norvegicus (rat): Rffl, Rnf34
* Danio rerio (zebrafish): rnf34a, rffl, rnf34b, zgc:171740

[References]
* Sasaki S et al. Isolation and characterization of a novel gene, hRFI, preferentially expressed in esophageal cancer. Oncogene 21:5024-30 (2002) PMID:12118383
